Reaction: propan-2-ol:NAD+ oxidoreductase
KEGG reaction R10703

[Equation]
Propan-2-ol + NAD+ <=> Acetone + NADH + H+

[Compounds]
  NAD+ (C00003, C21H28N7O14P2)
  NADH (C00004, C21H29N7O14P2)
  H+ (C00080, H)
  Acetone (C00207, C3H6O)
  Propan-2-ol (C01845, C3H8O)

[Substrate-product pairs]
  NAD+ / NADH (RC00001)
  Acetone / Propan-2-ol (RC00545)

[Pathways]
  Butanoate metabolism (map00650)
  Metabolic pathways (map01100)

[Enzymes]
  (EC 1.1.1.-)

[Orthologs]
  alcohol dehydrogenase (adh2, K18369)
  alcohol dehydrogenase (adh3, K18370)
  NAD+-dependent secondary alcohol dehydrogenase Adh1 (adh1, K18382)

[Cross-references]
  RHEA: 41987
